D-tagatose 6-phosphate degradation: steps and enzymes across species

Class: Carbohydrate metabolism. Curated in 102 organisms.

Sub-pathway: D-glyceraldehyde 3-phosphate and glycerone phosphate from D-tagatose 6-phosphate
Step 1 of 2:
- Tagatose-6-phosphate kinase (EC 2.7.1.144), 48 proteins: D-tagatofuranose 6-phosphate + ATP = D-tagatofuranose 1,6-bisphosphate + ADP + H(+)
- Tagatose-6-phosphate kinase 1 (EC 2.7.1.144), 1 protein: D-tagatofuranose 6-phosphate + ATP = D-tagatofuranose 1,6-bisphosphate + ADP + H(+)
- Tagatose-6-phosphate kinase 2 (EC 2.7.1.144), 1 protein: D-tagatofuranose 6-phosphate + ATP = D-tagatofuranose 1,6-bisphosphate + ADP + H(+)
Step 2 of 2:
- D-tagatose-1,6-bisphosphate aldolase subunit GatY (EC 4.1.2.40), 40 proteins: D-tagatofuranose 1,6-bisphosphate = D-glyceraldehyde 3-phosphate + dihydroxyacetone phosphate
- D-tagatose-1,6-bisphosphate aldolase subunit GatZ, 36 proteins
- D-tagatose-1,6-bisphosphate aldolase subunit KbaZ, 27 proteins
- D-tagatose-1,6-bisphosphate aldolase subunit KbaY (EC 4.1.2.40), 26 proteins: D-tagatofuranose 1,6-bisphosphate = D-glyceraldehyde 3-phosphate + dihydroxyacetone phosphate
- Tagatose 1,6-diphosphate aldolase (EC 4.1.2.40), 26 proteins: D-tagatofuranose 1,6-bisphosphate = D-glyceraldehyde 3-phosphate + dihydroxyacetone phosphate
- Tagatose 1,6-diphosphate aldolase 1 (EC 4.1.2.40), 8 proteins: D-tagatofuranose 1,6-bisphosphate = D-glyceraldehyde 3-phosphate + dihydroxyacetone phosphate
- Tagatose 1,6-diphosphate aldolase 2 (EC 4.1.2.40), 8 proteins: D-tagatofuranose 1,6-bisphosphate = D-glyceraldehyde 3-phosphate + dihydroxyacetone phosphate
